Exchange and demand reactions in an organism that the file does not name
Subsystem of Published model iAN840m, a genome-scale metabolic model of an organism that the file does not name. It holds 114 reactions.

Boundary reactions, extra_organism, leaves the system: S Propane 1 2 diol; meso 2 6 Diaminoheptanedioate; 4 4 Deoxy alpha D gluc 4 enuronosyl D galacturonate; 5 Methylthio D ribose; Acetate_C2H3O2; Acetaldehyde_C2H4O; N Acetyl D glucosamine; N Acetyl D mannosamine; N Acetylneuraminate; Adenosine_C10H13N5O4; D Alanine; L Alanine; L Arabinose; L Arginine; L Asparagine; L Aspartate; Cob I alamin; Cellobiose_C12H22O11; Choline_C5H14NO; L Carnitine; Cytosine_C4H5N3O; L Cysteine; Cytidine_C9H13N3O5; Deoxyadenosine_C10H13N5O3; Deoxycytidine_C9H13N3O4; Dihydroxyacetone_C3H6O3; Deoxyuridine_C9H12N2O5; Ethanol_C2H6O; Formate_CH1O2; D Fructose; Fumarate_C4H2O4; D Galactose; D Galacturonate; gamma butyrobetaine; D Glucose; D Glucuronate; L Glutamine; L Glutamate; D Glyceraldehyde; Glycine betaine; Glycerol 3 phosphate; Glycerol_C3H8O3; Glycolate_C2H3O3; Guanine_C5H5N5O; Hexadecanoate n C160; L Histidine; Hypoxanthine_C5H4N4O; Indole_C8H7N; Isomaltose_C12H22O11; D Lactate; L Lactate; L Leucine; L Lysine; L Malate; Maltose_C12H22O11; Maltohexaose_C36H62O31; Maltopentaose_C30H52O26; Maltotriose_C18H32O16; Maltotetraose_C24H42O21; D Mannose; Melibiose_C12H22O11; Methanol_CH4O; D Methionine; D Mannitol; Nicotinate_C6H4NO2; N Acetyl galactosamine; Ammonium_H4N; NMN_C11H14N2O8P; Nitrite_NO2; Nitrate_NO3; octadecanoate n C180; Ornithine_C5H13N2O2; Pectin C26H36O23 n; R Pantothenate; L Proline; Putrescine_C4H14N2; Pyruvate_C3H3O3; D Ribose; L Rhamnose; D Serine; L Serine; Sulfate_O4S; Spermidine_C7H22N3; Succinate_C4H4O4; Taurine_C2H7NO3S; Thiamin_C12H17N4OS; L Threonine; Thymidine_C10H14N2O5; Trehalose_C12H22O11; L Tryptophan; tetradecanoate n C140; L Tyrosine; Uracil_C4H4N2O2; Urea_CH4N2O; Uridine_C9H12N2O6; Xanthine_C5H4N4O2; D Xylose; Yersiniabactin_C21H26N3O4S3; Yersiniabactin Fe complex.

Boundary reactions, extra_organism, both ways: CO2_CO2; Fe2_Fe; D Gluconate; Glycine_C2H5NO2; H2O_H2O; H_H; L Isoleucine; potassium_K; L Methionine; Sodium_Na; O2_O2; L Phenylalanine; Phosphate_HO4P; Thiosulfate_O3S2; L Valine.